ING2 (inhibitor of growth family, member 2)
Signalling relations curated in SPIKE. Organism: Homo sapiens.

- Member of: SIN3A complex (complex)
- Downstream: ING2 activates (+) the regulation of TP53 by EP300 by physical interaction, acting on EP300 [Pedeux 2005, PMID 16024799]
- Downstream: ING2 activates (+) SIN3A complex by physical interaction, acting on HDAC1 [Chi 2010, PMID 20574448]
- Interacts with: H3 (CHIP) [PMID 18682256]; TP53 (IP) [PMID 16782091]; EP300 (IP) [PMID 16782091]; SKIL [PMID 18334480]; COPS2 (IP) [PMID 17929852]; H3K4-met (CHIP) [PMID 18682256]